Reaction: NADH (MNXM10) + keto-D-tagatose (MNXM1364100) + H(+) (MNXM1) = D-altritol (MNXM11270) + NAD(+) (MNXM8)
Mass and charge balanced.

The same reaction in each source database:
- MetaCyc: D-altritol + NAD+ => keto-D-tagatose + NADH + H+
- Rhea: D-altritol + NAD(+) = keto-D-tagatose + NADH + H(+)

Names: D-altritol 5-dehydrogenase
EC numbers: 1.1.1.407 (D-altritol 5-dehydrogenase)
Source identifiers: MetaCyc RXN-18474, Rhea 51708
MetaNetX MNXR198317
